Ortholog: MFS transporter, SIT family,siderophore transporter 3
KEGG ortholog K29235
Symbol: STR3
